Glutathioselenol (cpd20132) in ModelSEED biochemistry

formula C10H16N3O6SSe, charge -1, mass 386.0; SMILES [NH3+][C@@H](CCC(=O)N[C@@H](CS[SeH])C(=O)NCC(=O)[O-])C(=O)[O-]; InChIKey UUYVRXVWXDDDGX-WDSKDSINSA-M

Synonyms: (2S)-2-ammonio-5-{[(2R)-1-[(carboxylatomethyl)amino]-1-oxo-3-(selanylsulfanyl)propan-2-yl]amino}-5-oxopentanoate; GSSeH; L-gamma-glutamyl-S-selanyl-L-cysteinylglycine(1-); selenoglutathione; selenoglutathione persulfide

KEGG C18871; MetaCyc CPD-13909; ChEBI 71265

Formed in:
- GSH + Selenodiglutathione <=> Oxidized glutathione + Glutathioselenol (rxn16209)
- NADPH + H+ + Selenodiglutathione <=> NADP + GSH + Glutathioselenol (rxn23213)
Consumed in:
- NADPH + Glutathioselenol <=> NADP + GSH + Selenide (rxn23215)
- Glutathioselenol <=> GSH + Selenium (rxn23216)